MNXR200065: reaction in the MetaNetX namespace

Reaction: (9Z,12Z,15Z)-octadecatrienoate (MNXM1108303) + a reduced flavin (MNXM728238) + O2 (MNXM735438) = 12,13-DiHODE (MNXM13983) + an oxidized flavin (MNXM729100)
Not balanced or not checked.
Compounds:
- (9Z,12Z,15Z)-octadecatrienoate (MNXM1108303; chebi:32387), C18H29O2, charge -1, SMILES CC/C=C\C/C=C\C/C=C\CCCCCCCC(=O)[O-]
- a reduced flavin (MNXM728238; chebi:62787), C12H11N4O2*, charge 0, SMILES [*]N1C2=CC(C)=C(C)C=C2NC2=C1NC(=O)NC2=O
- O2 (MNXM735438; chebi:15379), O2, charge 0, SMILES O=O
- 12,13-DiHODE (MNXM13983; chebi:88461), C18H32O4, charge 0, SMILES CC/C=C\CC(O)C(O)C/C=C\CCCCCCCC(=O)O
- an oxidized flavin (MNXM729100; chebi:60531), C12H8N4O2*, charge -1, SMILES [*]N1C2=CC(C)=C(C)C=C2N=C2C(=O)[N-]C(=O)N=C21
EC numbers: 1.14.14

The same reaction in each source database:
- MetaCyc RXN-23467: alpha-linolenate + dioxygen + a reduced [NADPH-hemoprotein reductase] => 12,13-DiHODE + an oxidized [NADPH-hemoprotein reductase]
